Pathway figure: Mitogen-activated protein kinase pathway mediates N-(4-hydroxyphenyl)-retinamide-induced neuronal differentiation in the ARPE-19 human retinal pigment epithelial cell line
Paper: Mitogen-activated protein kinase pathway mediates N-(4-hydroxyphenyl)-retinamide-induced neuronal differentiation in the ARPE-19 human retinal pigment epithelial cell line. William Samuel, et al. J Neurochem. ;106(2):591-602. PMC2694741, Fig. 7
Automatic matches of the figure's words to Homo sapiens gene names (unchecked): MAPK1, MAPK8, JUN, MAPK3, FOSL2, RPS6KA3, RAF1, FOSL1, MAPK10, MAPK11, FOS, JUND, MAPK14, JUNB, RPS6KA5, RARA, FOSB, RPS6KA4, MAPK9, RPS6KA2, RPS6KA6, MAP2K2, RARG, RARB, RPS6KA1, MAP2K1, MAPK12, MAPK13

Caption: 4HPR mediates the neuronal differentiation of ARPE-19 cells by activating both c-Raf and MEK1/2, while the activation of its downstream targets such as SAPK/JNK and MAPK/ERK1/2 was regulated by MEK1/2. The activation of ERK1/2 appears to activate its downstream targets such as p90RSK and SAPK/JNK, and resulted in the phosphorylation of c-Fos and c-Jun, respectively. The activated form of c-Fos and c-Jun mediates the transactivation of AP-1, one of the effectors of differentiation, perhaps through an AP-1 response element present in the promoter of the neuronal marker calretinin. The question mark (?) indicates that the involvement of retinoid receptors in this process is not yet known.
